Regulator: CCK
Type: protein
Organism: Homo sapiens
Identifier: P06307
Protein name: Cholecystokinin

Targets:
CCK up-regulates CCKAR by binding. PMID 10368033
CCK up-regulates CCKBR by binding. PMID 10368033